MNXR165072: ferric-chelate reductase (NADH)

Reaction: NADH + 2 a reduced cytochrome cL = 2 Fe(2+) + 2 a siderophore + NAD(+)
Not balanced or not checked.
Compounds:
- NADH (MNXM10; chebi:57945), C21H27N7O14P2, charge -2, SMILES NC(=O)C1=CN([C@@H]2O[C@H](COP(=O)([O-])OP(=O)([O-])OC[C@H]3O[C@@H](N4C=NC5=C4N=CN=C5N)[C@H](O)[C@@H]3O)[C@@H](O)[C@H]2O)C=CC1
- a reduced cytochrome cL (MNXM726780; metacycM:Cytochromes-CL-Red), H3Fe*, charge 2, SMILES [H][*]([H])([H])[Fe+2]
- Fe(2+) (MNXM1370983; chebi:29033), Fe, charge 2, SMILES [Fe+2]
- a siderophore (MNXM165157; metacycM:Siderophore), H4*, charge 0, SMILES [H][*]([H])([H])[H]
- NAD(+) (MNXM8; chebi:57540), C21H26N7O14P2, charge -1, SMILES NC(=O)C1=CC=C[N+]([C@@H]2O[C@H](COP(=O)([O-])OP(=O)([O-])OC[C@H]3O[C@@H](N4C=NC5=C4N=CN=C5N)[C@H](O)[C@@H]3O)[C@@H](O)[C@H]2O)=C1
EC numbers: 1.16.1.7 (ferric-chelate reductase (NADH))

The same reaction in each source database:
- MetaCyc RXN-20768: 2 a siderophore + NAD+ + 2 Fe2+ <= 2 a siderophore-bound Fe(III) + NADH + H+
